PTPRR (protein tyrosine phosphatase receptor type R)
Homo sapiens, DEPOD

Protein substrates and sites (3):
- MAPK1 (mitogen-activated protein kinase 1): (in vitro); PMID 10601328
- MAPK3 (mitogen-activated protein kinase 3): (in vitro); PMID 10601328
- MAPK7 (mitogen-activated protein kinase 7): Tyr-221 YFMTEyVATRW (in vitro and in vivo); PMID 12042304
